Sugar utilization in Thermotogales

Functional roles, each with the reactions it catalyses.

Beta-hexosaminidase (EC 3.2.1.52)
  rxn00016: H2O + Chitobiose => 2 N-Acetyl-D-glucosamine
novel N-acetylglucosamine kinase of eukaryotic type (EC 2.7.1.59)
  rxn00892: ATP + N-Acetyl-D-glucosamine <=> ADP + H+ + N-Acetyl-D-glucosamine 6-phosphate
N-acetylglucosamine-6-phosphate deacetylase (EC 3.5.1.25)
  rxn01484: H2O + N-Acetyl-D-glucosamine 6-phosphate <=> Acetate + D-Glucosamine phosphate
Glucosamine-6-phosphate deaminase [isomerizing], alternative (EC 3.5.99.6)
  rxn00552: H2O + D-Glucosamine phosphate <=> NH3 + D-fructose-6-phosphate
Mannose-6-phosphate isomerase (EC 5.3.1.8)
  rxn00559: D-mannose-6-phosphate <=> D-fructose-6-phosphate
Beta-glucosidase (EC 3.2.1.21)
  rxn00020: H2O + CELB <=> 2 beta-D-Glucose
  rxn00222: H2O + CELB => 2 D-Glucose
  rxn09978: H2O + alpha-Methyl-D-glucoside <=> D-Glucose + Methanol
  rxn09979: H2O + beta-Methylglucoside <=> D-Glucose + Methanol
Glucokinase (EC 2.7.1.2)
  rxn00216: ATP + D-Glucose <=> ADP + H+ + D-glucose-6-phosphate
  rxn01169: ATP + beta-D-Glucose <=> ADP + H+ + beta-D-Glucose 6-phosphate
Beta-galactosidase (EC 3.2.1.23)
  rxn00816: H2O + LACT => D-Glucose + Galactose
Xylose isomerase (EC 5.3.1.5)
  rxn00223: D-Glucose <=> D-Fructose
  rxn01044: Xylose <=> D-Lyxulose
Xylulose kinase (EC 2.7.1.17)
  rxn01199: ATP + D-Lyxulose <=> ADP + H+ + D-Xylulose5-phosphate
N-acetylmannosamine-6-phosphate 2-epimerase (EC 5.1.3.9)
  rxn01506: N-Acetyl-D-glucosamine 6-phosphate <=> N-Acetylmannosamine 6-phosphate

Class: Carbohydrates